Organism: Mycobacterium tuberculosis (strain CDC 1551 / Oshkosh)

Sub-pathway: protein N(6)-(lipoyl)lysine from octanoyl-[acyl-carrier-protein]
Step 1 of 2: Octanoyltransferase, gene lipB (MT2274), UniProt P9WK82, EC 2.3.1.181
  octanoyl-[ACP] + L-lysyl-[protein] = N(6)-octanoyl-L-lysyl-[protein] + holo-[ACP] + H(+) [RHEA:17665]
  Location: Cytoplasm
  Evidence for the pathway: by sequence model
Step 2 of 2: Lipoyl synthase, gene lipA (MT2275), UniProt P9WK90, EC 2.8.1.8
  [[Fe-S] cluster scaffold protein carrying a second [4Fe-4S](2+) cluster] + N(6)-octanoyl-L-lysyl-[protein] + 2 oxidized [2Fe-2S]-[ferredoxin] + 2 S-adenosyl-L-methionine + 4 H(+) = [[Fe-S] cluster scaffold protein] + N(6)-[(R)-dihydrolipoyl]-L-lysyl-[protein] + 4 Fe(3+) + 2 hydrogen sulfide + 2 5'-deoxyadenosine + 2 L-methionine + 2 reduced [2Fe-2S]-[ferredoxin] [RHEA:16585]
  Cofactors: [4Fe-4S] cluster
  Location: Cytoplasm
  Evidence for the pathway: by sequence model

Pathway: protein lipoylation via endogenous pathway (protein modification) in Mycobacterium tuberculosis (strain CDC 1551 / Oshkosh).
